membrane fusion protein YbhG
KEGG ortholog K25183
Symbol: ybhG

[Functional classification]
KEGG Orthology (KO) > Brite Hierarchies > Protein families: signaling and cellular processes > Transporters
Transporters > ABC transporters, prokaryotic type > ABC-2 type and other transporters > Drug efflux transporter

[Genes in model organisms]
Escherichia coli K-12 MG1655: ybhG

[Cross-references]
COG: COG1566
TC: 8.A.1 3.A.1.105.15 3.A.1.105.20

[References]
Yamanaka Y et al. Transcription factor CecR (YbiH) regulates a set of genes affecting the sensitivity of Escherichia coli against cefoperazone and chloramphenicol. Microbiology 162:1253-64 (2016) doi:10.1099/mic.0.000292
